hsa-miR-502-3p
Organism: Homo sapiens
Identifier: MIMAT0004775

Regulation collected from pathway and interaction resources:
- NFKB1 (Nuclear factor NF-kappa-B p105 subunit) induces transcription of hsa-miR-502-3p [TransmiR; PMID 24418602]
- TP53 (Cellular tumor antigen p53) represses transcription of hsa-miR-502-3p [TransmiR; PMID 27216701]